GOLGA6A (Homo sapiens): relations recorded in Comparative Toxicogenomics Database
Gene-to-gene relations here were derived automatically, often by joining two papers through a shared chemical. They need not mean that one gene acts on the other.

GOLGA6A has its expression controlled by HOXB13 [PMID 31878059].
GOLGA6A is affected by Aflatoxin B2 alpha [PMID 30157460]; aflatoxin B1 [PMID 21641981]; aristolochic acid A [PMID 33212167]; benzo[a]pyrene [PMID 30157460]; benzo[e]pyrene [PMID 30157460]; bis(2-ethylhexyl) phthalate [PMID 31163220]; methapyrilene [PMID 30157460]; methylmercury chloride [PMID 31878059].